trehalose degradation IV (MetaCyc pathway; reactions matched in BKMS-react)

- alpha,alpha-trehalose phosphorylase (EC 2.4.1.64): alpha,alpha-trehalose + phosphate = D-glucose + beta-D-glucose 1-phosphate
   note: natural substrates
   ids: KEGG R02727,R06053; MetaCyc ALPHAALPHA-TREHALOSE-PHOSPHORYLASE-RXN; BRENDA BR44241,BS399948
- glucokinase (EC 2.7.1.2) [Saccharomyces cerevisiae S288C EMI2, GLK1; Escherichia coli K-12 glk; Bacillus subtilis subsp. subtilis str. 168 glcK]; fructokinase (EC 2.7.1.4) [Escherichia coli K-12 mak; Arabidopsis thaliana At2g31390, At1g06030, At1g06020, At3g59480, At4g10260, At1g66430, At5g51830, At1g50390; Bacillus subtilis subsp. subtilis str. 168 gmuE]; allose kinase (EC 2.7.1.55) [Escherichia coli K-12 alsK]; N-acetylglucosamine kinase (EC 2.7.1.59) [Homo sapiens NAGK; Mus musculus Nagk; Saccharomyces cerevisiae S288C NGK1; Escherichia coli K-12 nagK]; N-acylmannosamine kinase (EC 2.7.1.60) [Homo sapiens GNE, NAGK; Mus musculus Gne, Nagk; Escherichia coli K-12 nanK]; glucose-6-phosphatase (EC 3.1.3.9) [Homo sapiens G6PC1, G6PC2, G6PC3; Mus musculus G6pc1, G6pc2, G6pc3]; hexokinase (EC 2.7.1.1) [Homo sapiens HKDC1, HK1, HK2, HK3, GCK; Mus musculus Hkdc1, Hk1, Hk2, Hk3, Gck; Saccharomyces cerevisiae S288C HXK1, HXK2; Arabidopsis thaliana HXK1, HXK2, HXK3, At3g20040, At1g47840, At4g37840]: ATP + alpha-D-glucose = ADP + D-glucose 6-phosphate
   note: natural substrates
   ids: KEGG R00299; MetaCyc GLUCOKIN-RXN; SABIO-RK 6915,793,9175; BRENDA BR47759,BS452237
- phosphoglucosamine mutase (EC 5.4.2.10) [Escherichia coli K-12 glmM; Bacillus subtilis subsp. subtilis str. 168 glmM]; beta-Phosphoglucomutase (EC 5.4.2.6) [Escherichia coli K-12 ycjU; Bacillus subtilis subsp. subtilis str. 168 yvdM]: beta-D-Glucose 1-phosphate = beta-D-glucose 6-phosphate
   note: natural substrates
   ids: KEGG R02728; MetaCyc BETA-PHOSPHOGLUCOMUTASE-RXN; SABIO-RK 2618; BRENDA BR22
Gene names in square brackets are Swiss-Prot proteins with that EC number.